Reactions and enzymes of one metabolic pathway
1. ATP + a medium-chain fatty acid + a holo-[acyl-carrier protein] = AMP + diphosphate + a medium-chain acyl-[acyl-carrier protein]
   enzyme: long-chain-fatty-acid-[acyl-carrier-protein] ligase (EC 6.2.1.20) [Escherichia coli K-12 aas; Arabidopsis thaliana AAE15]; medium-chain-fatty-acid-[acyl-carrier-protein] ligase (EC 6.2.1.47)
   note: natural substrates, generic, protein
   ids: MetaCyc RXN-16468; BRENDA BR51785
2. 5-hexenoyl-[acp] + reduced ferredoxin [iron-sulfur] cluster + dioxygen + H+ = 5-hexynoyl-[acp] + oxidized ferredoxin [iron-sulfur] cluster + H2O
   enzyme: no enzyme assigned
   note: natural substrates, generic, protein
   ids: MetaCyc RXN-16466
3. hexanoyl-[acp] + reduced ferredoxin [iron-sulfur] cluster + dioxygen + H+ = 5-hexenoyl-[acp] + oxidized ferredoxin [iron-sulfur] cluster + H2O
   enzyme: no enzyme assigned
   note: natural substrates, generic, protein
   ids: MetaCyc RXN-16467
Gene names in square brackets are Swiss-Prot proteins with that EC number.

Pathway: 5-hexynoate biosynthesis (MetaCyc pathway; reactions matched in BKMS-react)